Organism: Homo sapiens
Source: DIANA-TarBase

Experimentally supported targets (89):
ACVR2B ARFGEF1 ASXL1 ATP6AP2 ATP6V1C1 BAG2 BBX BRWD1 CDK17 COL6A1 CRK CSNK1D CTNNA1 DESI2 DR1 EBF3 EIF2S3B ERO1B FNDC3B GCLM GDA GMPS GPATCH11 GSPT1 H3-5
HMGB2 HNRNPC HSP90AA1 HSP90B1 HSPA5 INSIG1 ISL1 ISOC1 KCNJ15 KDM6A KIF5B LRCH1 LYST MAP4 MARF1 MCFD2 NAA15 NAMPTP1 NAV2 NDUFA12 NRP1 OPHN1 PACRGL PANK2 PDSS2
PIP4K2B PPP1CB PPP1CC PPP2R2A PRKDC PTP4A1 RAB39A RAPH1 REL RIF1 RNPS1 SAMD8 SARAF SINHCAF SLC25A3 SLC39A10 SNX10 SNX9 SPCS3 SPG11 STARD4 STOM STX12 TBC1D9 TBL1XR1
TIPARP TMEM33 TPX2 TRIM2 TRIM59 TWF1 UFL1 USP22 USP9X VPS26A YWHAG ZBTB33 ZEB2 ZNF260

microRNA: hsa-miR-628-3p
